Thiazoles
organism not stated, Comparative Toxicogenomics Database, MeSH D013844

Interactions in context:
- [Thiazoles binds to indoline] which results in decreased activity of NFE2L2 protein (PMID 35870111)
